Coenzyme A biosynthesis in Chlamydia trachomatis serovar A (strain ATCC VR-571B / DSM 19440 / HAR-13)

Class: Cofactor biosynthesis

Sub-pathway: CoA from (R)-pantothenate
Step 5 of 5: Dephospho-CoA kinase, gene coaE (CTA_0539), UniProt Q3KLK5, EC 2.7.1.24
  3'-dephospho-CoA + ATP = ADP + CoA + H(+) [RHEA:18245]
  Location: Cytoplasm
  Evidence for the pathway: by sequence model
